Caption: Signaling pathways involved in ET-1-induced c-jun expression. Shown is a representative scheme of the main signaling pathways involved in ET-1-induced/ETB-R-mediated phosphorylation of downstream transcription factors in the c-jun promoter. Increased expression of the immediate early genes c-fos and c-jun, which bind the AP-1 site in promoters of target genes, modulate astrocyte proliferation. Dashed lines and question marks indicate unknown links between elements of signaling pathways.
Paper: Endothelin-1 Regulates Astrocyte Proliferation and Reactive Gliosis via a JNK/c-Jun Signaling Pathway. Ana Gadea, et al. J Neurosci. 2008 Mar 5;28(10):2394-2408. PMC2695974, F10
Pathway figure: Signaling pathways involved in ET-1-induced c-jun expression
